Transport; Inner Membrane in Escherichia coli UMN026
Subsystem of iECUMN_1333, a genome-scale metabolic model of Escherichia coli UMN026. It holds 8 reactions and 1 gene.

- H+ [periplasm] + S-Methyl-L-methionine [periplasm] -> H+ [cytosol] + S-Methyl-L-methionine [cytosol]. S-methylmethionine permease (periplasm), no gene assigned.
- 2(alpha-D-Mannosyl)-D-glycerate [periplasm] + Phosphoenolpyruvate [cytosol] -> 2(alpha-D-Mannosyl-6-phosphate)-D-glycerate [cytosol] + Pyruvate [cytosol]. 2-O-alpha-mannosyl-D-glycerate transport via PEP:Pyr PTS (periplasm), no gene assigned.
- H+ [periplasm] + Uridine [periplasm] <-> H+ [cytosol] + Uridine [cytosol]. Uridine transport in via proton symport (periplasm), no gene assigned.
- D-Allose [periplasm] + ATP [cytosol] + H2O [cytosol] -> ADP [cytosol] + D-Allose [cytosol] + H+ [cytosol] + Phosphate [cytosol]. D-allose transport via ABC system (periplasm), no gene assigned.
- H+ [periplasm] + Xanthosine [periplasm] <-> H+ [cytosol] + Xanthosine [cytosol]. Xanthosine transport via proton symport (periplasm), no gene assigned.
- H+ [periplasm] + Psicoselysine [periplasm] -> H+ [cytosol] + Psicoselysine [cytosol]. Psicoselysine transport via proton symport (periplasm), no gene assigned.
- H+ [cytosol] + Indole [cytosol] -> H+ [periplasm] + Indole [periplasm]. Indole transport via proton symport, irreversible (periplasm), encoded by acrA [ECUMN_0502].
- Cytidine [periplasm] + H+ [periplasm] <-> Cytidine [cytosol] + H+ [cytosol]. Cytidine transport in via proton symport (periplasm), no gene assigned.